Regulator: TOPBP1 (DNA topoisomerase II binding protein 1)
Organism: Homo sapiens
Source: CollecTRI2
Regulator class: candidate transcription cofactor
Content: signed links from curated resources and from text mining of abstracts (ExTRI2); counts in brackets are statements of an increase or a decrease

Activated targets (15):
- MMP3 (matrix metallopeptidase 3): ExTRI2; PMID 17913746
- CLSPN (claspin): ExTRI2; PMID 16880517
- CDK2 (cyclin dependent kinase 2): ExTRI2; PMID 17293600
- ETS1 (ETS proto-oncogene 1, transcription factor): ExTRI2; PMID 17913746
- TP53 (tumor protein p53): ExTRI2 (7 up, 1 down); PMID 27729767, 19289498, 28628491, 19139065
- CHEK1 (checkpoint kinase 1): ExTRI2 (11 up, 1 down); PMID 16880517, 33556369, 20616048, 34218139, 14525986, 32725817, 19139065, 17296725 and 2 more
- H2AX (H2A.X variant histone): ExTRI2; PMID 16880517
- NBN (nibrin): ExTRI2; PMID 16880517
- CCNA2 (cyclin A2): ExTRI2; PMID 21930790
- CDK1 (cyclin dependent kinase 1): ExTRI2; PMID 21930790
- SMC1A (structural maintenance of chromosomes 1A): ExTRI2; PMID 16880517
- TP73 (tumor protein p73): ExTRI2; PMID 30631149
- ATR (ATR checkpoint kinase): ExTRI2 (45 up, 1 down); PMID 16760665, 33740471, 19139065, 19279141, 27590578, 30940728, 33503405, 19652550 and 25 more
- PARP1 (poly(ADP-ribose) polymerase 1): ExTRI2 (3 up, 0 down); PMID 35124372
- ATRIP (ATR interacting protein): ExTRI2 (2 up, 0 down); PMID 19279141, 31349966, 25091155

Repressed targets (11):
- ABL1 (ABL proto-oncogene 1, non-receptor tyrosine kinase): ExTRI2 (0 up, 4 down); PMID 15961388
- ATM (ATM serine/threonine kinase): ExTRI2; PMID 16314514
- BAX (BCL2 associated X, apoptosis regulator): ExTRI2; PMID 21930790
- CDKN1A (cyclin dependent kinase inhibitor 1A): ExTRI2; PMID 17293600
- CHEK2 (checkpoint kinase 2): ExTRI2; PMID 16314514
- DCTN6 (dynactin subunit 6): ExTRI2; PMID 17293600
- E2F1 (E2F transcription factor 1): ExTRI2 (1 up, 7 down); PMID 12697828, 30631149, 17006541, 24081328, 15075294
- MYC (MYC proto-oncogene, bHLH transcription factor): ExTRI2 (1 up, 1 down); PMID 17913746, 37878724
- PIAS2 (protein inhibitor of activated STAT 2): ExTRI2; PMID 17006541
- PMAIP1 (phorbol-12-myristate-13-acetate-induced protein 1): ExTRI2; PMID 21930790
- TP63 (tumor protein p63): ExTRI2; PMID 21930790

Targets with no sign in the literature, given a positive sign by the database's default rules (8):
- MAP3K3 (mitogen-activated protein kinase kinase kinase 3): ExTRI2; PMID 36586311
- CTNNBIP1 (catenin beta interacting protein 1): ExTRI2; PMID 28939743
- SMARCAD1 (SNF2 related chromatin remodeling ATPase with DExD box 1): ExTRI2; PMID 28063255
- RHNO1 (RAD9-HUS1-RAD1 interacting nuclear orphan 1): ExTRI2; PMID 30295604
- TP53BP1 (tumor protein p53 binding protein 1): ExTRI2; PMID 31135337
- BLM (BLM RecQ like helicase): ExTRI2; PMID 35119917, 28919440
- TICRR (TOPBP1 interacting checkpoint and replication regulator): ExTRI2; PMID 28521375
- SIRT1 (sirtuin 1): ExTRI2; PMID 25516717
